Category: NudC family
Organism: Homo sapiens
Source: HGNC, mainclass

Members (4):
1. NUDC, NUDCD1, NUDCD2, NUDCD3